ALDH8A1 (Homo sapiens): relations recorded in PathBank
The pairs below are inferred automatically from reactions and complexes. Any citations are for those, not for the pair itself.

ALDH8A1 catalyses a step that follows the step catalysed by ACMSD [PMID 12140278, 17288562, 29703752].